SSP regulation of PI3K/Akt signaling pathway
Effect of Sishen Pill on Memory T Cells From Experimental Colitis Induced by Dextran Sulfate Sodium. Wei Ge, et al. Front Pharmacol. 2020;11:908. PMC7343851, F7

Schematic diagram of SSP regulation of PI3K/Akt signaling pathway.

Automatic matches of the figure's words to Homo sapiens gene names (unchecked): RHEB, RICTOR, KIF2A, ELL
Automatic matches of the figure's words to Mus musculus gene names (unchecked): Rheb, Hif1a, Rictor, Myc, Kif2a, Ell, El1
